Complex: NDC80 kinetochore complex
Organism: Homo sapiens
Source: CORUM
Cell line: HeLa Tet-On cells
Purification: coimmunoprecipitation
Reference: PMID 14699129
Components of the conserved NDC80 complex are required for chromosome congression, and their disruption results in mitotic arrest accompanied by multiple spindle aberrations. hSPC25 is an essential kinetochore component that plays a significant role in proper execution of mitotic events.
Functions: mitotic cell cycle; chromosome, centromeric region; chromosome segregation

Subunits (4):
- NDC80 (NDC80 kinetochore complex component): Kinetochore protein NDC80 homolog
- NUF2 (NUF2 component of NDC80 kinetochore complex): Kinetochore protein Nuf2
- SPC24 (SPC24 component of NDC80 kinetochore complex): Kinetochore protein Spc24
- SPC25 (SPC25 component of NDC80 kinetochore complex): Kinetochore protein Spc25
